Curated chemical-gene interactions, Comparative Toxicogenomics Database
Organism: Homo sapiens

The compound results in decreased expression of protein:
- FAS, SREBF1 (PMID 20665104)

The compound results in decreased phosphorylation of protein:
- AKT1 (PMID 20665104)

The compound results in increased activity of protein:
- CASP3 (PMID 20665104)

The compound results in increased expression of mRNA:
- DAPK2 (PMID 20665104)

The compound results in decreased expression of mRNA:
- FAS (PMID 20665104)

Interactions in context:
- the compound inhibits the reaction [Hydrogen Peroxide results in increased expression of FAS mRNA] (PMID 20665104)
- the compound inhibits the reaction [SREBF1 protein binds to FAS promoter] (PMID 20665104)
- the compound promotes the reaction [Paclitaxel results in decreased expression of FAS mRNA] (PMID 20665104)
- [Cyclophosphamide co-treated with the compound] results in decreased expression of FAS protein (PMID 20665104)
- Paclitaxel promotes the reaction [the compound results in decreased expression of FAS mRNA] (PMID 20665104)

Effects on cell and tissue processes:
- 5-(tetradecyloxy)-2-furancarboxylic acid inhibits the reaction [the compound results in increased apoptotic process], in Breast, Cell Line, Tumor (PMID 20665104)
- the compound promotes the reaction [Cyclophosphamide results in increased apoptotic process], in Breast, Cell Line, Tumor (PMID 20665104)
- the compound promotes the reaction [Paclitaxel results in increased apoptotic process], in Breast, Cell Line, Tumor (PMID 20665104)
- the compound results in increased apoptotic process, in Breast, Cell Line, Tumor (PMID 20665104)
- the compound results in increased apoptotic process (PMID 20665104)
- fumonisin B1 inhibits the reaction [the compound results in increased apoptotic process], in Breast, Cell Line, Tumor (PMID 20665104)
- the compound results in decreased cell population proliferation, in Breast, Cell Line, Tumor (PMID 20665104)
- the compound results in decreased cell population proliferation (PMID 20665104)
- Paclitaxel promotes the reaction [the compound results in decreased cell population proliferation] (PMID 20665104)
- the compound inhibits the reaction [Hydrogen Peroxide results in increased response to oxidative stress], in Breast, Cell Line, Tumor (PMID 20665104)
- the compound results in decreased response to oxidative stress, in Breast, Cell Line, Tumor (PMID 20665104)

Compound: cacalol (MeSH C497192)
